Pathway figure: The role of Nrf2 target genes in bile acid homeostasis
Paper: Role of the Nrf2-ARE Pathway in Liver Diseases. Sang Mi Shin, et al. Oxid Med Cell Longev. 2013;2013:763257. PMC3665261, Figure 4
Possible Homo sapiens genes, matched automatically to the figure's text: WLS, ABCB11, CYP7A1, CYP8B1

Caption: The role of Nrf2 target genes in bile acid homeostasis. Nrf2 regulates the synthesis and excretion of bile acid as a result of its target gene induction.
